Organism: Mycobacterium sp. (strain MCS)

Sub-pathway: isopentenyl diphosphate from 1-deoxy-D-xylulose 5-phosphate
Step 6 of 6: 4-hydroxy-3-methylbut-2-enyl diphosphate reductase, gene ispH (Mmcs_4105), UniProt Q1B4H4, EC 1.17.7.4
  isopentenyl diphosphate + 2 oxidized [2Fe-2S]-[ferredoxin] + H2O = (2E)-4-hydroxy-3-methylbut-2-enyl diphosphate + 2 reduced [2Fe-2S]-[ferredoxin] + 2 H(+) [RHEA:24488]
  dimethylallyl diphosphate + 2 oxidized [2Fe-2S]-[ferredoxin] + H2O = (2E)-4-hydroxy-3-methylbut-2-enyl diphosphate + 2 reduced [2Fe-2S]-[ferredoxin] + 2 H(+) [RHEA:24825]
  Cofactors: [4Fe-4S] cluster
  Evidence for the pathway: by sequence model

Pathway: isopentenyl diphosphate biosynthesis via DXP pathway (isoprenoid biosynthesis) in Mycobacterium sp. (strain MCS).
